CDP-diacylglycerol biosynthesis in Escherichia coli O45:K1 (strain S88 / ExPEC)

Class: Phospholipid metabolism

Sub-pathway: CDP-diacylglycerol from sn-glycerol 3-phosphate
Step 1 of 3: Glycerol-3-phosphate acyltransferase, gene plsB (ECS88_4514), UniProt B7MJ31, EC 2.3.1.15
  sn-glycerol 3-phosphate + an acyl-CoA = a 1-acyl-sn-glycero-3-phosphate + CoA [RHEA:15325]
  Location: Cell inner membrane; Peripheral membrane protein; Cytoplasmic side
  Evidence for the pathway: by sequence model
